Pathway figure: Quinoline skeleton synthesis bearing 1,4-carbonyl units via Povarov reaction pathway
Paper: Synthetic and medicinal perspective of quinolines as antiviral agents. Ramandeep Kaur, et al. Eur J Med Chem. 2021 Apr 5;215:113220-113220. PMC7995244, S22
